nhsl1b (ZFIN:ZDB-GENE-040910-1)
GO-CAM causal activity model. Organism: Danio rerio.

Annotated activities:
- nhsl1b acts causally upstream of or within motor neuron migration [genetic interaction: PMID 21693519]
- nhsl1b has protein heterodimerization activity; input dlg4b [physical interaction: PMID 21693519]
- nhsl1b has protein heterodimerization activity; input scrib [physical interaction: PMID 21693519]
Other statements:
- nhsl1b (located in membrane) [direct assay: PMID 21693519]